Organism: Clostridium acetobutylicum (strain ATCC 824 / DSM 792 / JCM 1419 / IAM 19013 / LMG 5710 / NBRC 13948 / NRRL B-527 / VKM B-1787 / 2291 / W)

Sub-pathway: L-threonine from L-aspartate
Step 4 of 5: Homoserine kinase, gene thrB (CA_C1235), UniProt Q97JN8, EC 2.7.1.39
  L-homoserine + ATP = O-phospho-L-homoserine + ADP + H(+) [RHEA:13985]
  Location: Cytoplasm
  Function: Catalyzes the ATP-dependent phosphorylation of L-homoserine to L-homoserine phosphate.
  Evidence for the pathway: by sequence model

Pathway: L-threonine biosynthesis (amino-acid biosynthesis) in Clostridium acetobutylicum (strain ATCC 824 / DSM 792 / JCM 1419 / IAM 19013 / LMG 5710 / NBRC 13948 / NRRL B-527 / VKM B-1787 / 2291 / W).
